Cadmium Induces Apoptosis in Pancreatic Beta-Cells through a Mitochondria-Dependent Pathway: The Role of Oxidative Stress-Mediated c-Jun N-Terminal Kinase Activation
Cadmium Induces Apoptosis in Pancreatic β-Cells through a Mitochondria-Dependent Pathway: The Role of Oxidative Stress-Mediated c-Jun N-Terminal Kinase Activation. Kai-Chih Chang, et al. PLoS One. 2013;8(2):e54374. PMC3566170, F8

Proposed models representing that Cd induces pancreatic β-cell apoptosis through ROS triggering JNK activation-regulated mitochondria-dependent apoptotic signaling cascades are illustrated in this schematic diagram.
